EC 1.1.3.4: glucose oxidase (BRENDA) (part 12 of 13)

Cloning:
- cloning of the gene encoding the enzyme and expression in Escherichia coli; Penicillium amagasakiense [Witt 1998]
- construction of a recombinant strain, the recombinant strain produces up to four times more extracellular enzyme than wild type under identical conditions; Aspergillus niger [Hellmuth 1995]
- expressed in Nicotiana tabaccum cultivar SR1; Aspergillus niger [Maruthasalam 2010]
- expressed in Pichia pastoris; Cladosporium neopsychrotolerans [Ge 2020]
- expressed in Pichia pastoris KM71H; Aspergillus niger [Petrovic 2017]
- expressed in Pichia pastoris strain GS115; Aspergillus niger, Penicillium amagasakiense [Courjean 2011]
- expressed in Pichia pastoris strain SMD1168; Aspergillus niger [Guo 2010]
- expressed in Saccharomyces cerevisiae; Aspergillus niger [Bankar 2009]
- expression in Escherichia coli, expression of all enzyme variants leads to the formation of insoluble inclusion bodies. Refolding of most variants can be followed by measuring increases in enzyme activity; Penicillium amagasakiense [Witt 2000]
- expression in Pichia pastoris GS115; Aspergillus niger [Wang 2020]
- expression in Pichia pastoris X33; Penicillium sp. MX3343 [Yuan 2020]
- expression in Pichia pastoris. Cloned into the expression vector, pPIC9 and screened by the alcohol oxidase promoter. The enzyme production increases at 28°C. Enzyme activity induced by 1.0% methanol and the highest level of enzyme production is the result of shaking rate at 225 rpm; Aspergillus niger [Belyad 2018]
- expression in Saccharomyces cerevisiae mutant deficient in PMR1 gene. GOD-His6 expressed in wild-type strain is hyperglycosylated, GOD-His6 expressed in pmr1DELTA strain is not hyperglycosylated; Aspergillus niger [Ko 2002]
- expression in Yarrowia lipolytica. Yarrowia lipolytica is a suitable and efficient eukaryotic expression system to production of recombinant enzyme (GOX) and can be used to production of pure form of GOX for industrial applications; Aspergillus niger [Khadivi Derakshan 2017]
- expression of wild-type and mutant enzyme in Pichia pastoris; Aspergillus niger [Yu 2011]
- gene GOX, DNA sequence determination and analysis, expression in a larger scale in Pichia pastoris strain X33 using the methanol inducible AOX1 promoter, the enzyme is secreted; Talaromyces variabilis [Crognale 2006]
- gene gox, recombinant expression of the extracellular enzyme in Pichia pastoris strain GS115; Aspergillus niger [Meng 2014]
- gene gox, recombinant expression of wild-type and M12 mutant enzymes in Pichia pastoris strain KM71H or in Saccharomyces cerevisiae strain InvSc1; Aspergillus niger [Kovacevic 2014]
- gene HaGox, DNA and amino acid sequence determination and analysis, sequence comparisons and phylogenetic analysis, quantitative real time-PCR expression analysis; Helicoverpa armigera [Tang 2012]
- isolation of the gene encoding the enzyme, DNA sequence analysis of the coding region shows 80% identity to the sequence of a enzyme gene previously published; Aspergillus niger [Hatzinikolaou 1996]
- overexpressed either in Escherichia coli or in Pichia pastoris; Penicillium amagasakiense [Mano 2019]
- overexpression in Saccharomyces cerevisiae; Aspergillus niger [Mano 2019]
- recombinant enzyme expression in the periplasm or on the cell surface of Escherichia coli cells of different strains. The enzyme is differently tagged, i.e. expressed as Tat-AldO or INP-AldO, and exported to the periplasm or to the cell surface of the transformed cells, overview. AldO is successfully displayed at the surface of E. coli using a truncated INP variant, it contains covalently bound FAD, thus has attained a correctly folded and active conformation; Streptomyces coelicolor [van Bloois 2009]
- recombinant expression of His-tagged enzyme in Pichia pastoris strain KM71H; Aspergillus niger [Vuong 2016]
- recombinant expression of mutant enzyme B11 in Saccharomyces cerevisiae strain EBY100 cell wall; Aspergillus niger [Blazic 2013]
- recombinant expression of wild-type and mutant enzymes in Saccharomyces cerevisiae strain BY4741 (MATa his3 leu2 met15 ura3) from plasmid pSSP-GOX, the GOX coding sequence is fused to the STA1 signal peptide from Saccharomyces cerevisiae var. diastaticus and is under the control of the galactose-inducible GAL10/CYC1 promoter; Aspergillus niger [Marin-Navarro 2015]
- recombinant protein, expressed in Escherichia coli strain BL21, pET17b expression vector; Malassezia sympodialis [Zargari 2007]

Purification:
- all reconstituted variants are purified to homogeneity by mild acidification and ion-exchange chromatography; Penicillium amagasakiense [Witt 2000]
- ammonium sulfate precipitation; Aspergillus niger [Guo 2010]
- ammonium sulfate precipitation and anion exchange column chromatography; Aspergillus niger [Wang 2010]
- ammonium sulfate precipitation, DEAE cellulose column chromatography, and Sephadex G-100 gel filtration; Penicillium chrysogenum [Bhatti 2009]
- ammonium sulfate precipitation, ion exchange chromatography, and gel filtration; Aspergillus niger [Bankar 2009]
- from a partially purified sample, using column chromatography on DEAE-cellulose; Penicillium amagasakiense [Yoshimura 1971]
- from BTL wild-type strain using ammonium sulfate precipitation, column chromatography on Q-Sepharose at pH 6 and pH 4.5 and gel filtration on SW-300; Aspergillus niger [Hatzinikolaou 1996]
- from commercial preparation; Penicillium amagasakiense, Aspergillus niger [Yoshimura 1971, Kalisz 1990]
- from commercial preparation using DEAE-cellulose chromatography and Sephadex G-200 gel filtration; Aspergillus niger [Tsuge 1975]
- G-25 column chromatography; Aspergillus niger [Bahshi 2008]
- HiTrap phenyl HP column chromatography and HiTrap Q FF column chromatography; Aspergillus niger [Gao 2009]
- isolation and purification of the extracellular enzyme by precipitation with Mg(OH)2, Zn(OH)2, aluminium oxide, zinc phosphate, or calcium phosphate, method evaluation, two fractions, overview; Penicillium adametzii [Eryomin 2006]
- isolation of glyco-GOD and aglyco-GOD from tunicamycin containing growth medium; Penicillium amagasakiense [Kim 1991]
- native enzyme 10.7fold by ammonium sulfate fractionation, anion exchange chromatography, and gel filtration; Penicillium chrysogenum [Zia 2013]
- native enzyme 26.4fold by ammonium sulfate fractionation, anion exchange chromatography, and gel filtration; Aspergillus niger [Zia 2013]
- native enzyme 63fold by ammonium sulfate fractionation, ultrafiltration, anion exchange chromatography, and gel filtration, to 93% purity; Penicillium sp. [Simpson 2007]
- native enzyme 9.5fold from strain PIL7 by ammonium sulfate fractionation, dialysis, anion exchange chromatography, and gel filtration; Aspergillus niger [Jithendar 2015]
- native enzyme by ammonium sulfate fractionation, ion exchange chromatography, and gel filtration; Aspergillus niger [Bhatti 2006]
- native enzyme by liquid-liquid cationic reversed micelles extraction, CTAB micelles, method evaluation, overview; Aspergillus niger [Ferreira 2005]
- native enzyme to homogeneity; Penicillium expansum [Kim 2005]
- native extracellular enzyme by step-by-step ultrafiltration; Talaromyces funiculosus [Semashko 2013]
- of the reactivated recombinant enzyme, using mild acidification and anion-exchange chromatography on Q-Sepharose; Penicillium amagasakiense [Witt 1998]
- one step purification; Aspergillus niger [Belyad 2018]
- partial; Aspergillus niger, Talaromyces purpureogenus [Rogalski 1988, Nakamatsu 1975]
- phenyl Sepharose column chromatography and Q Sepharose column chromatography; Penicillium amagasakiense [Courjean 2011]
- phenyl Sepharose column chromatography, Q Sepharose column chromatography, gel filtration; Aspergillus niger [Courjean 2011]
- purchased and further purified by DEAE-Toyopearl 650M column chromatography; Aspergillus niger [Takegawa 1989]
- purification to homogeneity by hydrophobic interaction and ion-exchange chromatography; Aspergillus niger [Kalisz 1991]
- recombinant enzyme 2.4fold from Pichia pastoris culture supernatant by ultrafiltration, anion exchange chromatography, and gel filtration; Talaromyces variabilis [Crognale 2006]
- recombinant extracellular enzyme 1.26fold from Pichia pastoris by anion exchange chromatography; Aspergillus niger [Meng 2014]
- recombinant mutant enzyme B11 from Saccharomyces cerevisiae strain EBY100 cell walls by anion exchange chromatography and ultrafiltration; Aspergillus niger [Blazic 2013]
- recombinant protein, gel filtration; Malassezia sympodialis [Zargari 2007]
- recombinant wild-type and mutant M12 from Pichia pastoris strain KM71H by cross-flow ultrafiltration and anion exchange chromatography; Aspergillus niger [Kovacevic 2014]
- Sephacryl 200 gel filtration; Aspergillus niger [Paz-Alfaro 2009]
- Sephadex G-50 gel filtration; Aspergillus niger [Altikatoglu 2010]
- ultrafiltration, combined treatment with salts and Triton X-100 is followed by a significant increase in the effectiveness of ultrafiltration purification of the culture fluid; Penicillium adametzii [Eryomin 2009]
- using ammonium sulfate precipitation, gel filtration, anion-exchange and hydrophobic-interaction chromatography; Pleurotus ostreatus [Shin 1993]
- using an extraction step of the mycelium mass at pH 3.0, cation exchange chromatography on S-Sepharose and gel filtration on Sephacryl S-300; Talaromyces pinophilus [Rando 1997]
- using column chromatography on DEAE-Sephadex, Sephacryl S-300 and DEAE-Sepharose; Phanerodontia chrysosporium [Kelley 1988, Kelley 1986]
- using dialysis, ammonium sulfate fractionation and column chromatography on DEAE-cellulose; Aspergillus niger [Pazur 1966]
- using high performance hydrophobic-interaction chromatography on a pentylagarose column; Penicillium chrysogenum [Eriksson 1987]
- using ion-exchange chromatography on a Mono Q HR 5/5 column; Penicillium amagasakiense [Kalisz 1997]
- using ion-exchange chromatography on DEAE-Sepharose and gel filtration chromatography on Sephacryl S-300; Talaromyces variabilis [Garzillo 1995]

Renaturation:
- refolding after treatment with 8 M urea and 30 mM dithiothreitol and subsequent dilution in a buffer containing reduced glutathione, FAD and glycerol; Penicillium amagasakiense [Witt 1998]
- thermal denaturation of glucose oxidase is an irreversible transition to the compact denatured form with a defined oligomeric structure that is significantly different from the chemically denatured state of the enzyme, unfolded monomer; Aspergillus niger [Zoldak 2004]

Application:
- GOx bioactive paper is fabricated, which can potentially be used as food packaging paper; Aspergillus niger [Zhang 2011]
- despite the broad range of applications for glucose oxidase, the effectiveness of glucose oxidase is restricted by the narrow substrate range of this enzyme and susceptibility to H2O2 inactivation; Aspergillus niger [Vuong 2016]
- agriculture (the enzyme can be used as pest control agent against Ephestia kuehniella. The enzyme shows approximately similar damage on the Ephestia kuehniella midgut including rupture and disintegration of the epithelial layer and cellular vacuolization); Aspergillus tubingensis [Kriaa 2020a]
- agriculture (the enzyme shows antifungal activity. It could become a natural alternative to synthetic fungicides to control certain important plant microbial diseases. The enzyme displays a wide inhibitory spectrum toward different fungi at a concentration of 20 AU. It has a strong inhibitor effect on mycelia growth and spore germination of Pythium ultimum); Aspergillus tubingensis [Kriaa 2020b]
- analysis (GOx is the main component in glucose biosensors for determination of glucose in industrial solutions and in body fluids such as blood and urine); Aspergillus niger [Jithendar 2015]
- analysis (application in glucose biosensors. An unmediated, reagentless glucose biosensor is prepared with two polyethylenimine/glucose oxidase bilayers-modified pyrolytic graphite electrodes. A calibration linear range of glucose is 0.5-8.9 mM with a detection limit of 0.05 mM and sensitivity of 0.76 microA per mM); Aspergillus niger [Zhang 2004]
- analysis (biosensor system prepared for continuous flow analysis of enzyme activity); Aspergillus niger [Okuma 1989]
- analysis (co-confined glucose oxidase and horseradish peroxidase bienzyme system as a biosensor for the detection of glucose gives a wider linear range of glucose than for free enzymes in solution); Aspergillus niger [Cao 2012]
- analysis (coupling of the enzyme with Fenton's reagent used for the determination of glucose produced as a result of the hydrolysis of cellobiose catalyzed by beta-glucosidase); unidentified [Woodward 1985]
- analysis (enzyme immobilized in Bombyx mori silk fibroin membrane applied to glucose sensor); Bombyx mori [Demura 1989]
- analysis (immobilized enzyme on polyacrylamide employed for the determination of glucose concentration in blood sera); Aspergillus niger [Szajani 1987]
- analysis (mutant glucose oxidase (B11-GOx) is obtained from directed protein evolution and wild-type enzyme. Higher glucose oxidation currents are obtained from B11-GOx both in solution and polymer electrodes compared to wild type enzyme. Improved electrocatalytic activity towards electrochemical oxidation of glucose from the mutant enzyme. The enzyme electrode with the mutant enzyme B11-GOx shows a faster electron transfer indicating a better electronic interaction with the polymer mediator. Promising application of enzymes developed by directed evolution tailored for the applications of biosensors and biofuel cells); Aspergillus niger [Yu 2011]
- analysis (phosphate sensor consisting of glucose oxidase coimmobilized with glutaraldehyde with maltose phosphorylase and bovine serum albumin); Aspergillus niger [Huwel 1997]
- analysis (te enzyme is used on electrode surfaces of biosensors); Penicillium amagasakiense [Suraniti 2013]
- analysis (the enzym eis used in a model system to study physiological effects of hepatic H2O2 release on rat liver); Aspergillus niger [Rost 2006]
- analysis (the enzyme GOx is applied in biosensor technologies); Talaromyces funiculosus [Semashko 2013]
- analysis (the enzyme finds wide application in food industry and clinical analysis); Talaromyces variabilis [Crognale 2006]
- analysis (the enzyme is useful as biosensor for glucose detection); Aspergillus niger [Ritter 2013, Kagan 2013, Holland 2011, Seehuber 2013]
- analysis (the enzyme is useful in designing of biosensors for use in clinical, biochemical, and diagnostic assays); Aspergillus niger [Bhatti 2006]
- analysis (the enzyme might by useful in designing of biosensors for use in clinical, biochemical, and diagnostic assays); Penicillium sp. [Simpson 2007]
- biofuel production (glucose oxidase is typically used in the anode of biofuel cells to oxidise glucose); Aspergillus niger [Wong 2008]
- biofuel production (the enzyme used for biofuel cells); Talaromyces funiculosus [Semashko 2013]
- biofuel production (used in miniature membrane-less glucose/O2 biofuel cells); Aspergillus niger [Gao 2009]
- biotechnology (GOX is the most widely used enzyme for the development of electrochemical glucose biosensors and biofuel cell in physiological conditions); Aspergillus niger, Penicillium amagasakiense [Courjean 2011]
- biotechnology (bacteriostatic agent. The combination of different concentrations of glucose oxidase and glucose could significantly inhibit the growth of Agrobacterium and Escherichia coli in logarithmic phase during the fermentation process); Aspergillus niger [Wang 2020]
- biotechnology (the enzyme encapsulated in the liposomes composed of 1-palmitoyl-2-oleoyl-sn-glycero-3-phosphocholine is a useful biocatalyst for the prolonged glucose oxidation); Aspergillus niger [Yoshimoto 2004]
- biotechnology (the enzyme is used for a number of applications in biotechnology and clinical diagnostics); Aspergillus niger [Sedlak 2019]
- biotechnology (transgenic expression of glucose oxidase may be deployed to improve cold tolerance potential of higher plants); Aspergillus niger [Maruthasalam 2010]
- diagnostics (a glassy carbon electrode (GCE) is modified with carbon nanochips (CNCs), and glucose oxidase (GOx) is immobilized on the modified electrode surface. Chitosan (CS) is employed to fix the GOx/CNCs tightly to the surface of the GCE. Characterization of the modified electrode shows that glucose oxidase remains in its native structure when immobilized in CNC film. Application in glucose biosensing and biofuel cells); Aspergillus niger [Kang 2017]
- diagnostics (glucose biosensor); Sporidiobolus salmonicolor, Goffeauzyma gastrica, Leucosporidium creatinivorum, Goffeauzyma gilvescens, Cystobasidium laryngis [Yuivar 2017]
- diagnostics (glucose oxidase can be used in various immunoassays and/or staining procedures as well as removal of excess glucose, in real-time fluorescent microscopy for biological samples, glucose oxidase/catalase is often used for oxygen scavenging to reduce photodamage); Aspergillus niger [Wong 2008]
- diagnostics (the enzyme is used as a molecular diagnostic and analytical tool in the medical industry for the control of diabetes); Aspergillus niger [Sattari 2013]
- diagnostics (the enzyme is used for a number of applications in biotechnology and clinical diagnostics); Aspergillus niger [Sedlak 2019]
- diagnostics (the enzyme is used for the manufacture of glucose biosensors and in particular sensor strips used to measure glucose levels in serum); Aspergillus niger [Marin-Navarro 2015]
- diagnostics (used in an automatic glucose assay kit in conjunction with catalase and chiefly in biosensors for the detection and estimation of glucose in industrial solutions and in body fluids such as blood and urine); Aspergillus niger [Bankar 2009]
- energy production (design of a bioanode that directly utilizes starch as a fuel in an enzymatic biofuel cell. The enzymatic fuel cell is based on three enzymes (alpha-amylase, glucoamylase and glucose oxidase). The carbon paste electrode containing these three enzymes and tetrathiafulvalene can both saccharize and oxidize starchy biomass. In cyclic voltammetry, catalytic currents are successfully observed with both glucose and starchy white rice used as a substrate. A membraneless white rice/O2 biofuel cell is assembled and the electrochemical performance is evaluated. The three enzyme based electrode is used as a bioanode and an immobilized bilirubin oxidase (derived from Myrothecium verrucaria) electrode is used as a biocathode. The biofuel cell deliveres an open circuit voltage of 0.522 V and power density of up to 0.099 mW/cm); Aspergillus niger [Yamamoto 2013]

References:
[Kelley 1988] Kelley, R.L.; Reddy, C.A. Glucose oxidase of Phanerochaete chrysosporium (1988), Methods Enzymol., 161, 307-316.
[Kelley 1986] Kelley, R.L.; Reddy, C.A. Purification and characterization of glucose oxidase from ligninolytic cultures of Phanerochaete chrysosporium (1986), J. Bacteriol., 166, 269-274.
[Demura 1989] Demura, M.; Asakura, T. Immobilization of glucose oxidase with Bombyx mori silk fibroin by only stretching treatment and its application to glucose sensor (1989), Biotechnol. Bioeng., 33, 598-603.
[Okuma 1989] Okuma, H.; Sekimukai, S.; Hoshi, M.; Toyama, K.; Watanabe, E. Biosensor system for continuous flow determination of enzyme activities. I. Determination of glucose oxidase and lactic dehydrogenase activities (1989), Enzyme Microb. Technol., 11, 824-829.
[Takegawa 1989] Takegawa, K.; Fujiwara, K.; Iwahara, S.; Yamamoto, K.; Tochikura, T. Effect of deglycosylation of N-linked sugar chains on glucose oxidase from Aspergillus niger (1989), Biochem. Cell Biol., 67, 460-464.
[Rogalski 1988] Rogalski, J.; Fiedurek, J.; Szczordrak, J.; Kapusta, K.; Leonowicz, A. Optimization of glucose oxidase synthesis in submerged cultures of Aspergillus niger G-13 mutant (1988), Enzyme Microb. Technol., 10, 508-511.
[Eriksson 1987] Eriksson, K.O.; Kourteva, I.; Yao, K.; Liao, J.L.; Kilar, F.; Hjerten, S. Application of high-performance chromatographic and electrophoretic methods to the purification and characterization of glucose oxidase and catalase from Penicillium chrysogenum (1987), J. Chromatogr., 397, 239-249.
[Szajani 1987] Szajani, B.; Molnar, A.; Klamar, G.; Kalman, M. Preparation, characterization, and potential application of an immobilized glucose oxidase (1987), Appl. Biochem. Biotechnol., 14, 37-47.
[Woodward 1985] Woodward, J.; Wagner, M.; Lennon, K.W.; Zanin, G.; Scott, M. Coupling of glucose oxidase and Fenton's reaction for a simple and inexpensive assay of beta-glucosidase (1985), Enzyme Microb. Technol., 7, 449-453.
[Tsuge 1975] Tsuge, H.; Natsuaki, O.; Ohashi, K. Purification, properties, and molecular features of glucose oxidase from Aspergillus niger (1975), J. Biochem., 78, 835-843.
[Pazur 1966] Pazur, J.H. Glucose oxidase from Aspergillus niger (1966), Methods Enzymol., 9, 82-87.
[Yoshimura 1971] Yoshimura, T.; Isemura, T. Subunit structure of glucose oxidase from Penicillium amagasakiense (1971), J. Biochem., 69, 839-846.
[Nakamatsu 1975] Nakamatsu, T.; Akamatsu, T.; Miyajima, R.; Shio, I. Microbial production of glucose oxidase (1975), Agric. Biol. Chem., 39, 1803-1811.
[Kalisz 1990] Kalisz, H.M.; Hecht, H.J.; Schomburg, D.; Schmid, R.D. Crystallization and preliminary X-ray diffraction studies of a deglycosylated glucose oxidase from Aspergillus niger (1990), J. Mol. Biol., 213, 207-209.
[Kim 1991] Kim, J.M.; Schmid, R.D. Comparison of Penicillium amagasakiense glucose oxidase purified as glyco- and aglyco-proteins (1991), FEMS Microbiol. Lett., 78, 221-226.
[Shin 1993] Shin, K.S.; Youn, H.D.; Han, Y.H.; Kang, S.O.; Hah, Y.C. Purification and characterization of D-glucose oxidase from white-rot fungus Pleurotus ostreatus (1993), Eur. J. Biochem., 215, 747-752.
[Hellmuth 1995] Hellmuth, K.; Pluschkell, S.; Jung, J.K.; Ruttkowski, E.; Rinas, U. Optimization of glucose oxidase production by Aspergillus niger using genetic- and process-engineering techniques (1995), Appl. Microbiol. Biotechnol., 43, 978-984.
[Garzillo 1995] Garzillo, A.M.V.; Di Paolo, S.; Fenice, M.; Petruccioli, M.; Buonocore, V.; Federici, F. Production, purification and characterization of glucose oxidase from Penicillium variabile P16 (1995), Biotechnol. Appl. Biochem., 22, 169-178.
[Hatzinikolaou 1996] Hatzinikolaou, D.G.; Hansen, O.C.; Macris, B.J.; Tingey, A.; Kekos, D.; Goodenough, P.; Stougaard, P. A new glucose oxidase from Aspergillus niger: characterization and regulation studies of enzyme and gene (1996), Appl. Microbiol. Biotechnol., 46, 371-381.
[Kalisz 1997] Kalisz, H.M.; Hendle, J.; Schmid, R.D. Structural and biochemical properties of glycosylated and deglycosylated glucose oxidase from Penicillium amagasakiense (1997), Appl. Microbiol. Biotechnol., 47, 502-507.
[Rando 1997] Rando, D.; Kohring, G.W.; Giffhorn, F. Production, purification and characterization of glucose oxidase from a newly isolated strain of Penicillium pinophilum (1997), Appl. Microbiol. Biotechnol., 48, 34-40.
[Huwel 1997] Huwel, S.; Haalck, L.; Conrath, N.; Spener, F. Maltose phosphorylase from Lactobacillus brevis: purification, characterization, and application in a biosensor for ortho-phosphate (1997), Enzyme Microb. Technol., 21, 413-420.
[Witt 1998] Witt, S.; Singh, M.; Kalisz, H.M. Structural and kinetic properties of nonglycosylated recombinant Penicillium amagasakiense glucose oxidase expressed in Escherichia coli (1998), Appl. Environ. Microbiol., 64, 1405-1411.
[Zhang 2004] Zhang, W.; Huang, Y.; Dai, H.; Wang, X.; Fan, C.; Li, G. Tuning the redox and enzymatic activity of glucose oxidase in layered organic films and its application in glucose biosensors (2004), Anal. Biochem., 329, 85-90.
[Yoshimoto 2004] Yoshimoto, M.; Miyazaki, Y.; Sato, M.; Fukunaga, K.; Kuboi, R.; Nakao, K. Mechanism for high stability of liposomal glucose oxidase to inhibitor hydrogen peroxide produced in prolonged glucose oxidation (2004), Bioconjug. Chem., 15, 1055-1061.
[Zoldak 2004] Zoldak, G.; Zubrik, A.; Musatov, A.; Stupak, M.; Sedlak, E. Irreversible thermal denaturation of glucose oxidase from Aspergillus niger is the transition to the denatured state with residual structure (2004), J. Biol. Chem., 279, 47601-47609.
[Ko 2002] Ko, J.H.; Hahm, M.S.; Kang, H.A.; Nam, S.W.; Chung, B.H. Secretory expression and purification of Aspergillus niger glucose oxidase in Saccharomyces cerevisiae mutant deficient in PMR1 gene (2002), Protein Expr. Purif., 25, 488-493.
[Eryomin 2006] Eryomin, A.N.; Makarenko, M.V.; Zhukovskaya, L.A.; Mikhailova, R.V. Isolation and characterization of extracellular glucose oxidase from Penicillium adametzii LF F-2044.1 (2006), Appl. Biochem. Microbiol., 42, 304-311.
[Ferreira 2005] Ferreira, L.F.; Taqueda, M.E.; Converti, A.; Vitolo, M.; Pessoa, A. Purification of glucose oxidase from Aspergillus niger by liquid-liquid cationic reversed micelles extraction (2005), Biotechnol. Prog., 21, 868-874.
[Bhatti 2006] Bhatti, H.N.; Madeeha, M.; Asgher, M.; Batool, N. Purification and thermodynamic characterization of glucose oxidase from a newly isolated strain of Aspergillus niger (2006), Can. J. Microbiol., 52, 519-524.
[Crognale 2006] Crognale, S.; Pulci, V.; Brozzoli, V.; Petruccioli, M.; Federici, F. Expression of Penicillium variabile P16 glucose oxidase gene in Pichia pastoris and characterization of the recombinant enzyme (2006), Enzyme Microb. Technol., 39, 1230-1235.
[Rost 2006] Rost, D.; Welker, A.; Welker, J.; Millonig, G.; Berger, I.; Autschbach, F.; Schuppan, D.; Mueller, S. Liver-homing of purified glucose oxidase: A novel in vivo model of physiological hepatic oxidative stress (H(2)O(2)) (2006), J. Hepatol., 46, 482-491.
[Kim 2005] Kim, H.; Kimura, S.; Ohno, N.; Okadome, M.; Takahashi, H.; Amachi, S.; Shinoyama, H.; Fujii, T. Purification of glucose oxidase and catalase produced by the apple blue mold, Penicillium expansum O-385-10, and their characteristics including the browning of apple fruit (2005), Jpn. J. Food Microbiol., 22, 10-16.
[Simpson 2007] Simpson, C.; Jordaan, J.; Gardiner, N.S.; Whiteley, C. Isolation, purification and characterization of a novel glucose oxidase from Penicillium sp. CBS 120262 optimally active at neutral pH (2007), Protein Expr. Purif., 51, 260-266.
[Zargari 2007] Zargari, A.; Selander, C.; Rasool, O.; Ghanem, M.; Gadda, G.; Crameri, R.; Scheynius, A. Mala s12 is a major allergen in patients with atopic eczema and has sequence similarities to the GMC oxidoreductase family (2007), Allergy, 62, 695-703.
[Bahshi 2008] Bahshi, L.; Frasconi, M.; Tel-Vered, R.; Yehezkeli, O.; Willner, I. Following the biocatalytic activities of glucose oxidase by electrochemically cross-linked enzyme-Pt nanoparticles composite electrodes (2008), Anal. Chem., 80, 8253-8259.
[Guo 2010] Guo, Y.; Lu, F.; Zhao, H.; Tang, Y.; Lu, Z. Cloning and heterologous expression of glucose oxidase gene from Aspergillus niger Z-25 in Pichia pastoris (2010), Appl. Biochem. Biotechnol., 162, 498-509.
[Wong 2008] Wong, C.M.; Wong, K.H.; Chen, X.D. Glucose oxidase: natural occurrence, function, properties and industrial applications (2008), Appl. Microbiol. Biotechnol., 78, 927-938.
[van Bloois 2009] van Bloois, E.; Winter, R.T.; Janssen, D.B.; Fraaije, M.W. Export of functional Streptomyces coelicolor alditol oxidase to the periplasm or cell surface of Escherichia coli and its application in whole-cell biocatalysis (2009), Appl. Microbiol. Biotechnol., 83, 679-687.
[Gao 2009] Gao, F.; Courjean, O.; Mano, N. An improved glucose/O2 membrane-less biofuel cell through glucose oxidase purification (2009), Biosens. Bioelectron., 25, 356-361.
[Bankar 2009] Bankar, S.B.; Bule, M.V.; Singhal, R.S.; Ananthanarayan, L. Glucose oxidase - an overview (2009), Biotechnol. Adv., 27, 489-501.
[Paz-Alfaro 2009] Paz-Alfaro, K.J.; Ruiz-Granados, Y.G.; Uribe-Carvajal, S.; Sampedro, J.G. Trehalose-mediated thermal stabilization of glucose oxidase from Aspergillus niger (2009), J. Biotechnol., 141, 130-136.
[Altikatoglu 2010] Altikatoglu, M.; Basaran, Y.; Arioz, C.; Ogan, A.; Kuzu, H. Glucose oxidase-dextran conjugates with enhanced stabilities against temperature and pH (2010), Appl. Biochem. Biotechnol., 160, 2187-2197.
[Eryomin 2009] Eryomin, A.; Zhukovskaya, L.; Mikhailova, R. Effect of salts and Triton X-100 on ultrafiltration purification and properties of extracellular glucose oxidase from Penicillium adametzii LF F-2044.1 (2009), Appl. Biochem. Microbiol., 45, 248-257.
[Bhatti 2009] Bhatti, H.; Saleem, N. Characterization of glucose oxidase from Penicillium notatum (2009), Food Technol. Biotechnol., 47, 331-335.
[Courjean 2011] Courjean, O.; Mano, N. Recombinant glucose oxidase from Penicillium amagasakiense for efficient bioelectrochemical applications in physiological conditions (2011), J. Biotechnol., 151, 122-129.
[Wang 2010] Wang, Q.; Xu, W.; Wu, P.; Zhang, H.; Cai, C.; Zhao, B. New insights into the effects of thermal treatment on the catalytic activity and conformational structure of glucose oxidase studied by electrochemistry, IR spectroscopy, and theoretical calculation (2010), J. Phys. Chem. B, 114, 12754-12764.
[Maruthasalam 2010] Maruthasalam, S.; Liu, Y.L.; Sun, C.M.; Chen, P.Y.; Yu, C.W.; Lee, P.F.; Lin, C.H. Constitutive expression of a fungal glucose oxidase gene in transgenic tobacco confers chilling tolerance through the activation of antioxidative defence system (2010), Plant Cell Rep., 29, 1035-1048.
[Cao 2012] Cao, X.; Li, Y.; Zhang, Z.; Yu, J.; Qian, J.; Liu, S. Catalytic activity and stability of glucose oxidase/horseradish peroxidase co-confined in macroporous silica foam (2012), Analyst, 137, 5785-5791.
[Tang 2012] Tang, Q.; Hu, Y.; Kang, L.; Wang, C.Z. Characterization of glucose-induced glucose oxidase gene and protein expression in Helicoverpa armigera larvae (2012), Arch. Insect Biochem. Physiol., 79, 104-119.
[Ritter 2013] Ritter, D.W.; Roberts, J.R.; McShane, M.J. Glycosylation site-targeted PEGylation of glucose oxidase retains native enzymatic activity (2013), Enzyme Microb. Technol., 52, 279-285.
[Kagan 2013] Kagan, M.; Kivirand, K.; Rinken, T. Modulation of enzyme catalytic properties and biosensor calibration parameters with chlorides: Studies with glucose oxidase (2013), Enzyme Microb. Technol., 53, 278-282.
[Holland 2011] Holland, J.T.; Lau, C.; Brozik, S.; Atanassov, P.; Banta, S. Engineering of glucose oxidase for direct electron transfer via site-specific gold nanoparticle conjugation (2011), J. Am. Chem. Soc., 133, 19262-19265.
[Seehuber 2013] Seehuber, A.; Dahint, R. Conformation and activity of glucose oxidase on homogeneously coated and nanostructured surfaces (2013), J. Phys. Chem. B, 117, 6980-6989.
[Zhang 2011] Zhang, Y.; Rochefort, D. Activity, conformation and thermal stability of laccase and glucose oxidase in poly(ethyleneimine) microcapsules for immobilization in paper (2011), Process Biochem., 46, 993-1000.
[Witt 2000] Witt, S.; Wohlfahrt, G.; Schomburg, D.; Hecht, H.-J.; Kalisz, H.M. Conserved arginine-516 of Penicillium amagasakiense glucose oxidase is essential for the efficient binding of beta-D-glucose (2000), Biochem. J., 347, 553-559.
[Kalisz 1991] Kalisz, H.M.; Hecht, H.J.; Schomburg, D.; Schmid, R.D. Effects of carbohydrate depletion on the structure, stability and activity of glucose oxidase from Aspergillus niger (1991), Biochim. Biophys. Acta, 1080, 138-142.
[Semashko 2013] Semashko, T.; Mikhailova, R.; Ramanaviciene, A.; Ramanavicius, A. Specificity of glucose oxidase from Penicillium funiculosum 46.1 towards some redox mediators (2013), Appl. Biochem. Biotechnol., 171, 1739-1749 .
[Zia 2013] Zia, M.; Riaz, A.; Rasul, S.; Abbas, R. Evaluation of antimicrobial activity of glucose oxidase from Aspergillus niger EBL-A and Penicillium notatum (2013), Braz. Arch. Biol. Technol., 56, 956-961 .
[Suraniti 2013] Suraniti, E.; Courjean, O.; Gounel, S.; Tremey, E.; Mano, N. Uncovering and redesigning a key amino acid of glucose oxidase for improved biotechnological applications (2013), Electroanalysis, 25, 606-611 .
[Meng 2014] Meng, Y.; Zhao, M.; Yang, M.; Zhang, Q.; Hao, J.; Meng, Y. Production and characterization of recombinant glucose oxidase from Aspergillus niger expressed in Pichia pastoris (2014), Lett. Appl. Microbiol., 58, 393-400 .
[Kovacevic 2014] Kovacevic, G.; Blazic, M.; Draganic, B.; Ostafe, R.; Gavrovic-Jankulovic, M.; Fischer, R.; Prodanovic, R. Cloning, heterologous expression, purification and characterization of M12 mutant of Aspergillus niger glucose oxidase in yeast Pichia pastoris KM71H (2014), Mol. Biotechnol., 56, 305-311 .
[Marin-Navarro 2015] Marin-Navarro, J.; Roupain, N.; Talens-Perales, D.; Polaina, J. Identification and structural analysis of amino acid substitutions that increase the stability and activity of Aspergillus niger glucose oxidase (2015), PLoS ONE, 10, e0144289 .
[Blazic 2013] Blazic, M.; Kovacevic, G.; Prodanovic, O.; Ostafe, R.; Gavrovic-Jankulovic, M.; Fischer, R.; Prodanovic, R. Yeast surface display for the expression, purification and characterization of wild-type and B11 mutant glucose oxidases (2013), Protein Expr. Purif., 89, 175-180 .
[Jithendar 2015] Jithendar, T.; Sairam, K.; Verma, V. Research journal of pharmaceutical, biological and chemical sciences purification, characterization, thermostability and shelf life studies of glucose oxidase from Aspergillus niger PIL7 (2015), Res. J. Pharm. Biol. Chem. Sci., 6, 1666-1678 .
[Vuong 2016] Vuong, T.V.; Foumani, M.; MacCormick, B.; Kwan, R.; Master, E.R. Direct comparison of gluco-oligosaccharide oxidase variants and glucose oxidase substrate range and H2O2 stability (2016), Sci. Rep., 6, 37356 .
[Sattari 2013] Sattari, Z.; Pourfaizi, H.; Dehghan, G.; Amani, M.; Moosavi-Movahedi, A. Thermal inactivation and conformational lock studies on glucose oxidase (2013), Struct. Chem., 24, 1105-1110 .
[Yu 2011] Yu, E.; Prodanovic, R.; Güven, G.; Ostafe, R.; Schwaneberg, U. Electrochemical oxidation of glucose using mutant glucose oxidase from directed protein evolution for biosensor and biofuel cell applications (2011), Appl. Biochem. Biotechnol., 165, 1448-1457 .
[Yamamoto 2013] Yamamoto, K.; Matsumoto, T.; Shimada, S.; Tanaka, T.; Kondo, A. Starchy biomass-powered enzymatic biofuel cell based on amylases and glucose oxidase multi-immobilized bioanode (2013), New Biotechnol., 30, 531-535 .
[Yuivar 2017] Yuivar, Y.; Barahona, S.; Alcaino, J.; Cifuentes, V.; Baeza, M. Biochemical and thermodynamical characterization of glucose oxidase, invertase, and alkaline phosphatase secreted by antarctic yeasts (2017), Front. Mol. Biosci., 4, 86 .
[Petrovic 2017] Petrovic, D.; Frank, D.; Kamerlin, S.C.L.; Hoffmann, K.; Strodel, B. Shuffling active site substate populations affects catalytic activity the case of glucose oxidase (2017), ACS Catal., 7, 6188-6197 .
[Mano 2019] Mano, N. Engineering glucose oxidase for bioelectrochemical applications (2019), Bioelectrochemistry, 128, 218-240 .
[Kriaa 2020a] Kriaa, M.; Boukedi, H.; Ben Rhouma, M.; Ben Nasr, Y.; Tounsi, S.; Mellouli, L.; Kammoun, R. Overproduction of glucose oxidase by Aspergillus tubingensis CTM 507 randomly obtained mutants and study of its insecticidal activity against Ephestia kuehniella (2020), BioMed Res. Int., 2020, 9716581 .
[Kriaa 2020b] Kriaa, M.; Hammami, I.; Sahnoun, M.; Azebou, M.; Triki, M.; Kammoun, R. Purification, biochemical characterization and antifungal activity of a novel Aspergillus tubingensis glucose oxidase steady on broad range of pH and temperatures (2020), Bioprocess Biosyst. Eng., 38, 2155-2166 .
[Belyad 2018] Belyad, F.; Karkhanei, A.A.; Raheb, J. Expression, characterization and one step purification of heterologous glucose oxidase gene from Aspergillus niger ATCC 9029 in Pichia pastoris (2018), EuPA Open Proteom., 19, 1-5 .
[Ge 2020] Ge, J.; Jiang, X.; Liu, W.; Wang, Y.; Huang, H.; Bai, Y.; Su, X.; Yao, B.; Luo, H. Characterization, stability improvement, and bread baking applications of a novel cold-adapted glucose oxidase from Cladosporium neopsychrotolerans SL16 (2020), Food Chem., 310, 125970 .
[Yuan 2020] Yuan, M.; Ning, C.; Yang, S.; Liang, Q.; Mou, H.; Liu, Z. A new cold-active glucose oxidase from Penicillium high-level expression and application in fish preservation (2020), Front. Microbiol., 11, 606007 .
[Sedlak 2019] Sedlak, E.; Sedlakova, D.; Marek, J.; Hancar, J.; Garajova, K.; Zoldak, G. Ion-specific protein/water interface determines the Hofmeister effect on the kinetic stability of glucose oxidase (2019), J. Phys. Chem. B, 123, 7965-7973 .
[Khadivi Derakshan 2017] Khadivi Derakshan, F.; Darvishi, F.; Dezfulian, M.; Madzak, C. Expression and characterization of glucose oxidase from Aspergillus niger in Yarrowia lipolytica (2017), Mol. Biotechnol., 59, 307-314 .
[Wang 2020] Wang, Y.; Wang, J.; Leng, F.; Ma, J.; Bagadi, A. Expression of Aspergillus niger glucose oxidase in Pichia pastoris and its antimicrobial activity against Agrobacterium and Escherichia coli (2020), PeerJ, 8, e9010 .
[Kang 2017] Kang, Z.; Jiao, K.; Yu, C.; Dong, J.; Peng, R.; Hu, Z.; Jiao, S. Direct electrochemistry and bioelectrocatalysis of glucose oxidase in CS/CNC film and its application in glucose biosensing and biofuel cells (2017), RSC Adv., 7, 4572-4579 .